Reaction catalysed:
- tRNA(Ile) + L-isoleucine + ATP = L-isoleucyl-tRNA(Ile) + AMP + diphosphate
Rhea reactions: tRNA(Ile) + L-isoleucine + ATP = L-isoleucyl-tRNA(Ile) + AMP + diphosphate (RHEA:11060)
Cofactors recorded on its proteins: Zn(2+) (534)

Swiss-Prot proteins (583 in 567 organisms):
- Acaryochloris marina (strain MBIC 11017): ileS (B0C872)
- Acholeplasma laidlawii (strain PG-8A): ileS (A9NG38)
- Acinetobacter baylyi (strain ATCC 33305 / BD413 / ADP1): ileS (Q6FG02)
- Actinobacillus pleuropneumoniae serotype 5b (strain L20): ileS (A3MYB6)
- Actinobacillus pleuropneumoniae serotype 7 (strain AP76): ileS (B3GZN4)
- Aeromonas hydrophila subsp. hydrophila (strain ATCC 7966 / DSM 30187 / BCRC 13018 / CCUG 14551 / JCM 1027 / KCTC 2358 / NCIMB 9240 / NCTC 8049): ileS (A0KG39)
- Aeromonas salmonicida (strain A449): ileS (A4SIX5)
- Aeropyrum pernix (strain ATCC 700893 / DSM 11879 / JCM 9820 / NBRC 100138 / K1): ileS (Q9YF67)
- Agrobacterium fabrum (strain C58 / ATCC 33970) (Agrobacterium tumefaciens (strain C58)): ileS (Q8UHJ6)
- Alcanivorax borkumensis (strain ATCC 700651 / DSM 11573 / NCIMB 13689 / SK2): ileS (Q0VSE1)
- Aliarcobacter butzleri (strain RM4018) (Arcobacter butzleri): ileS (A8ES62)
- Aliivibrio fischeri (strain ATCC 700601 / ES114) (Vibrio fischeri): ileS (Q5E7N4)
- Aliivibrio fischeri (strain MJ11) (Vibrio fischeri): ileS (B5FA60)
- Aliivibrio salmonicida (strain LFI1238) (Vibrio salmonicida (strain LFI1238)): ileS (B6EMY6)
- Alkalilimnicola ehrlichii (strain ATCC BAA-1101 / DSM 17681 / MLHE-1): ileS (Q0AAD1)
- Anaplasma marginale (strain St. Maries): ileS (Q5PAL9)
- Antonospora locustae (Microsporidian parasite) (Nosema locustae): Q27707
- Aquifex aeolicus (strain VF5): ileS (O66651)
- Aquifex pyrophilus: ileS (P46207)
- Arabidopsis thaliana (Mouse-ear cress): At4g10320 (F4JLM5), OVA2 (Q8RXK8)
- Archaeoglobus fulgidus (strain ATCC 49558 / DSM 4304 / JCM 9628 / NBRC 100126 / VC-16): ileS (O29622)
- Aromatoleum aromaticum (strain DSM 19018 / LMG 30748 / EbN1) (Azoarcus sp. (strain EbN1)): ileS (Q5P221)
- Azoarcus olearius: ileS (A1K4R7)
- Azotobacter vinelandii (strain DJ / ATCC BAA-1303): ileS (C1DPH5)
- Bacillus anthracis: ileS1 (Q81WE4), ileS2 (Q81R75)
- Bacillus anthracis (strain A0248): ileS (C3P665)
- Bacillus anthracis (strain CDC 684 / NRRL 3495): ileS (C3L730)
- Bacillus cereus (strain 03BB102): ileS (C1EPQ9)
- Bacillus cereus (strain AH187): ileS (B7HLM9)
- Bacillus cereus (strain AH820): ileS (B7JJY2)
- Bacillus cereus (strain ATCC 10987 / NRS 248): ileS1 (Q732H4), ileS2 (Q739A1)
- Bacillus cereus (strain ATCC 14579 / DSM 31 / CCUG 7414 / JCM 2152 / NBRC 15305 / NCIMB 9373 / NCTC 2599 / NRRL B-3711): ileS1 (Q819R4), ileS2 (Q81E30)
- Bacillus cereus (strain B4264): ileS (B7H6N1)
- Bacillus cereus (strain G9842): ileS (B7IUQ5)
- Bacillus cereus (strain Q1): ileS (B9IVX2)
- Bacillus cereus (strain ZK / E33L): ileS1 (Q636D1), ileS2 (Q63BZ8)
- Bacillus cytotoxicus (strain DSM 22905 / CIP 110041 / 391-98 / NVH 391-98): ileS (A7GRM0)
- Bacillus licheniformis (strain ATCC 14580 / DSM 13 / JCM 2505 / CCUG 7422 / NBRC 12200 / NCIMB 9375 / NCTC 10341 / NRRL NRS-1264 / Gibson 46): ileS (Q65JV7)
- Bacillus mycoides (strain KBAB4) (Bacillus weihenstephanensis): ileS (A9VTD5)
- Bacillus subtilis (strain 168): ileS (Q45477)
- Bacillus thuringiensis (strain Al Hakam): ileS (A0RDG3)
- Bacillus thuringiensis subsp. konkukian (strain 97-27): ileS1 (Q6HER9), ileS2 (Q6HJF2)
- Bacteroides fragilis (strain ATCC 25285 / DSM 2151 / CCUG 4856 / JCM 11019 / LMG 10263 / NCTC 9343 / Onslow / VPI 2553 / EN-2): ileS (Q5LCU8)
- Bacteroides fragilis (strain YCH46): ileS (Q64U07)
- Bacteroides thetaiotaomicron (strain ATCC 29148 / DSM 2079 / JCM 5827 / CCUG 10774 / NCTC 10582 / VPI-5482 / E50): ileS (Q8A9K9)
- Badhamia polycephala (Many-headed slime mold) (Physarum polycephalum): P84178
- Bartonella henselae (strain ATCC 49882 / DSM 28221 / CCUG 30454 / Houston 1) (Rochalimaea henselae): ileS (Q6G4S5)
- Bartonella quintana (strain Toulouse) (Rochalimaea quintana): ileS (Q6G0K6)
- Baumannia cicadellinicola subsp. Homalodisca coagulata: ileS (Q1LSS9)
- Bdellovibrio bacteriovorus (strain ATCC 15356 / DSM 50701 / NCIMB 9529 / HD100): ileS (Q6MKX0)
- Bifidobacterium longum (strain NCC 2705): ileS (Q8G3I2)
- Blochmanniella floridana: ileS (Q7VQL0)
- Blochmanniella pennsylvanica (strain BPEN): ileS (Q493S3)
- Bordetella avium (strain 197N): ileS (Q2L2K5)
- Bordetella bronchiseptica (strain ATCC BAA-588 / NCTC 13252 / RB50) (Alcaligenes bronchisepticus): ileS (Q7WKD5)
- Bordetella parapertussis (strain 12822 / ATCC BAA-587 / NCTC 13253): ileS (Q7W8Z2)
- Bordetella pertussis (strain Tohama I / ATCC BAA-589 / NCTC 13251): ileS (Q7VXK3)
- Bordetella petrii (strain ATCC BAA-461 / DSM 12804 / CCUG 43448 / CIP 107267 / Se-1111R): ileS (A9IRC2)
- Borrelia duttonii (strain Ly): ileS (B5RN32)
- Borrelia garinii subsp. bavariensis (strain ATCC BAA-2496 / DSM 23469 / PBi) (Borreliella bavariensis): ileS (Q65ZU1)
- Borrelia hermsii (strain HS1 / DAH): ileS (B2S1H8)
- Borrelia recurrentis (strain A1): ileS (B5RQH0)
- Borrelia turicatae (strain 91E135): ileS (A1R0Q9)
- Borreliella afzelii (strain PKo) (Borrelia afzelii): ileS (Q0SM18)
- Borreliella burgdorferi (strain ATCC 35210 / DSM 4680 / CIP 102532 / B31) (Borrelia burgdorferi): ileS (O51773)
- Borreliella burgdorferi (strain ZS7) (Borrelia burgdorferi): ileS (B7J0S6)
- Brachyspira hyodysenteriae (strain ATCC 49526 / WA1): ileS (C0R112)
- Bradyrhizobium diazoefficiens (strain JCM 10833 / BCRC 13528 / IAM 13628 / NBRC 14792 / USDA 110): ileS (Q89DF8)
- Brevibacillus brevis (strain 47 / JCM 6285 / NBRC 100599): ileS (C0ZG86)
- Brucella abortus (strain 2308): ileS (P0C124)
- Brucella abortus biovar 1 (strain 9-941): ileS (P0C123)
- Brucella melitensis biotype 1 (strain ATCC 23456 / CCUG 17765 / NCTC 10094 / 16M): ileS (Q8YB57)
- Brucella suis biovar 1 (strain 1330): ileS (Q8FX81)
- Buchnera aphidicola subsp. Acyrthosiphon pisum (strain 5A): ileS (B8D8V0)
- Buchnera aphidicola subsp. Acyrthosiphon pisum (strain APS) (Acyrthosiphon pisum symbiotic bacterium): ileS (P57249)
- Buchnera aphidicola subsp. Acyrthosiphon pisum (strain Tuc7): ileS (B8D754)
- Buchnera aphidicola subsp. Baizongia pistaciae (strain Bp): ileS (Q89AU9)
- Buchnera aphidicola subsp. Cinara cedri (strain Cc): ileS (Q057X9)
- Buchnera aphidicola subsp. Schizaphis graminum (strain Sg): ileS (Q8K9Z2)
- Burkholderia ambifaria (strain ATCC BAA-244 / DSM 16087 / CCUG 44356 / LMG 19182 / AMMD) (Burkholderia cepacia (strain AMMD)): ileS (Q0BCK8)
- Burkholderia ambifaria (strain MC40-6): ileS (B1YVA4)
- Burkholderia cenocepacia (strain ATCC BAA-245 / DSM 16553 / LMG 16656 / NCTC 13227 / J2315 / CF5610) (Burkholderia cepacia (strain J2315)): ileS (B4E8Z7)
- Burkholderia cenocepacia (strain HI2424): ileS (A0K9T5)
- Burkholderia lata (strain ATCC 17760 / DSM 23089 / LMG 22485 / NCIMB 9086 / R18194 / 383): ileS (Q39DM8)
- Burkholderia mallei (strain ATCC 23344): ileS1 (Q62HL4), ileS2 (Q62CD5)
- Burkholderia multivorans (strain ATCC 17616 / 249): ileS (A9AGN6)
- Burkholderia orbicola (strain AU 1054): ileS (Q1BUA1)
- Burkholderia orbicola (strain MC0-3): ileS (B1JXC3)
- Burkholderia pseudomallei (strain K96243): ileS1 (Q63WI3), ileS2 (Q63KP6)
- Burkholderia thailandensis (strain ATCC 700388 / DSM 13276 / CCUG 48851 / CIP 106301 / E264): ileS (Q2T0H3)
- Burkholderia vietnamiensis (strain G4 / LMG 22486) (Burkholderia cepacia (strain R1808)): ileS (A4JH32)
- Caenorhabditis elegans: iars-1 (Q21926)
- Caldanaerobacter subterraneus subsp. tengcongensis (strain DSM 15242 / JCM 11007 / NBRC 100824 / MB4) (Thermoanaerobacter tengcongensis): ileS (Q8R9L3)
- Caldicellulosiruptor bescii (strain ATCC BAA-1888 / DSM 6725 / KCTC 15123 / Z-1320) (Anaerocellum thermophilum): ileS (B9MRZ5)
- Caldicellulosiruptor saccharolyticus (strain ATCC 43494 / DSM 8903 / Tp8T 6331): ileS (A4XKR2)
- Campylobacter concisus (strain 13826): ileS (A8Z6P6)
- Campylobacter curvus (strain 525.92): ileS (A7GX26)
- Campylobacter fetus subsp. fetus (strain 82-40): ileS (A0RNK3)
- Campylobacter hominis (strain ATCC BAA-381 / DSM 21671 / CCUG 45161 / LMG 19568 / NCTC 13146 / CH001A): ileS (A7I1S7)
- Campylobacter jejuni (strain RM1221): ileS (Q5HU41)
- Campylobacter jejuni subsp. jejuni serotype O:2 (strain ATCC 700819 / NCTC 11168): ileS (P41257)
- Campylobacter lari (strain RM2100 / D67 / ATCC BAA-1060): ileS (B9KD44)
- Carboxydothermus hydrogenoformans (strain ATCC BAA-161 / DSM 6008 / Z-2901): ileS (Q3AEP2)
- Caulobacter vibrioides (strain ATCC 19089 / CIP 103742 / CB 15) (Caulobacter crescentus): ileS (Q9AAA5)
- Chlamydia abortus (strain DSM 27085 / S26/3) (Chlamydophila abortus): ileS (Q5L5L0)
- Chlamydia caviae (strain ATCC VR-813 / DSM 19441 / 03DC25 / GPIC) (Chlamydophila caviae): ileS (Q822L8)
- Chlamydia muridarum (strain MoPn / Nigg): ileS (Q9PL20)
- Chlamydia pneumoniae (Chlamydophila pneumoniae): ileS (Q9Z972)
- Chlamydia trachomatis serovar A (strain ATCC VR-571B / DSM 19440 / HAR-13): ileS (Q3KN03)
- Chlamydia trachomatis serovar D (strain ATCC VR-885 / DSM 19411 / UW-3/Cx): ileS (O84022)
- Chlamydia trachomatis serovar L2 (strain ATCC VR-902B / DSM 19102 / 434/Bu): ileS (B0B9C6)
- Chlamydia trachomatis serovar L2b (strain UCH-1/proctitis): ileS (B0BB05)
- Chlorobaculum tepidum (strain ATCC 49652 / DSM 12025 / NBRC 103806 / TLS) (Chlorobium tepidum): ileS (Q8KFL5)
- Chromobacterium violaceum (strain ATCC 12472 / DSM 30191 / JCM 1249 / CCUG 213 / NBRC 12614 / NCIMB 9131 / NCTC 9757 / MK): ileS (Q7NS57)
- Chromohalobacter israelensis (strain ATCC BAA-138 / DSM 3043 / CIP 106854 / NCIMB 13768 / 1H11) (Chromohalobacter salexigens): ileS (Q1R0B5)
- Ciona intestinalis (Transparent sea squirt) (Ascidia intestinalis): Q94425
- Citrobacter koseri (strain ATCC BAA-895 / CDC 4225-83 / SGSC4696): ileS (A8ALT6)
- Clostridium acetobutylicum (strain ATCC 824 / DSM 792 / JCM 1419 / IAM 19013 / LMG 5710 / NBRC 13948 / NRRL B-527 / VKM B-1787 / 2291 / W): ileS (Q97ES0)
- Clostridium kluyveri (strain ATCC 8527 / DSM 555 / NBRC 12016 / NCIMB 10680 / K1): ileS (A5N3P1)
- Clostridium novyi (strain NT): ileS (A0Q3B0)
- Clostridium perfringens (strain 13 / Type A): ileS (Q8XHE4)
- Clostridium tetani (strain Massachusetts / E88): ileS (Q899C3)
- Colwellia psychrerythraea (strain 34H / ATCC BAA-681) (Vibrio psychroerythus): ileS (Q486U0)
- Corynebacterium diphtheriae (strain ATCC 700971 / NCTC 13129 / Biotype gravis): ileS (Q6NGD7)
- Corynebacterium efficiens (strain DSM 44549 / YS-314 / AJ 12310 / JCM 11189 / NBRC 100395): ileS (Q8FNV0)
- Corynebacterium glutamicum (strain ATCC 13032 / DSM 20300 / JCM 1318 / BCRC 11384 / CCUG 27702 / LMG 3730 / NBRC 12168 / NCIMB 10025 / NRRL B-2784 / 534): ileS (Q8NNP0)
- Corynebacterium jeikeium (strain K411): ileS (Q4JW85)
- Coxiella burnetii (strain CbuG_Q212) (Coxiella burnetii (strain Q212)): ileS (B6J1S2)
- Coxiella burnetii (strain CbuK_Q154) (Coxiella burnetii (strain Q154)): ileS (B6J9J5)
- Coxiella burnetii (strain Dugway 5J108-111): ileS (A9KEI8)
- Coxiella burnetii (strain RSA 331 / Henzerling II): ileS (A9NBM5)
- Coxiella burnetii (strain RSA 493 / Nine Mile phase I): ileS (Q83EC9)
- Crocosphaera subtropica (strain ATCC 51142 / BH68) (Cyanothece sp. (strain ATCC 51142)): ileS (B1WVA3)
- Cronobacter sakazakii (strain ATCC BAA-894) (Enterobacter sakazakii): ileS (A7MIM3)
- Cupriavidus metallidurans (strain ATCC 43123 / DSM 2839 / NBRC 102507 / CH34) (Ralstonia metallidurans): ileS (Q1LJB8)
- Cupriavidus necator (strain ATCC 17699 / DSM 428 / KCTC 22496 / NCIMB 10442 / H16 / Stanier 337) (Ralstonia eutropha): ileS (Q0K7A0)
- Cupriavidus pinatubonensis (strain JMP 134 / LMG 1197) (Cupriavidus necator (strain JMP 134)): ileS (Q46XM7)
- Cupriavidus taiwanensis (strain DSM 17343 / BCRC 17206 / CCUG 44338 / CIP 107171 / LMG 19424 / R1) (Ralstonia taiwanensis (strain LMG 19424)): ileS (B3R6E8)
- Cutibacterium acnes (strain DSM 16379 / KPA171202) (Propionibacterium acnes): ileS (Q6AB89)
- Cyanothece sp. (strain PCC 7425 / ATCC 29141): ileS (B8HMX3)
- Cytophaga hutchinsonii (strain ATCC 33406 / DSM 1761 / CIP 103989 / NBRC 15051 / NCIMB 9469 / D465): ileS (Q11NV4)
- Dechloromonas aromatica (strain RCB): ileS (Q47BK5)
- Dehalococcoides mccartyi (strain ATCC BAA-2266 / KCTC 15142 / 195) (Dehalococcoides ethenogenes (strain 195)): ileS (Q3Z7P5)
- Dehalococcoides mccartyi (strain CBDB1): ileS (Q3ZY20)
- Deinococcus radiodurans (strain ATCC 13939 / DSM 20539 / JCM 16871 / CCUG 27074 / LMG 4051 / NBRC 15346 / NCIMB 9279 / VKM B-1422 / R1): ileS (Q9RUP8)
- Desulfitobacterium hafniense (strain DSM 10664 / DCB-2): ileS (B8FT35)
- Desulfitobacterium hafniense (strain Y51): ileS (Q24TH1)
- Desulforamulus reducens (strain ATCC BAA-1160 / DSM 100696 / MI-1) (Desulfotomaculum reducens): ileS (A4J2F4)
- Desulforudis audaxviator (strain MP104C): ileS (B1I4A3)
- Desulfotalea psychrophila (strain LSv54 / DSM 12343): ileS (Q6AK45)
- Desulfovibrio desulfuricans (strain ATCC 27774 / DSM 6949 / MB): ileS (B8J3R3)
- Dichelobacter nodosus (strain VCS1703A): ileS (A5EWT0)
- Dictyostelium discoideum (Social amoeba): ileS (Q54YD4), mileS (Q54CE4)
- Ectopseudomonas mendocina (strain ymp) (Pseudomonas mendocina): ileS (A4XQV5)
- Edwardsiella ictaluri (strain 93-146): ileS (C5B7M4)
- Ehrlichia canis (strain Jake): ileS (Q3YRX3)
- Ehrlichia ruminantium (strain Gardel): ileS (Q5FH91)
- Ehrlichia ruminantium (strain Welgevonden): ileS (Q5HB43)
- Encephalitozoon cuniculi (strain GB-M1) (Microsporidian parasite): ECU11_1100 (Q8SQV6)
- Enterococcus faecalis (strain ATCC 700802 / V583): ileS (Q836V1)
- Enterocytozoon bieneusi (strain H348) (Microsporidian parasite): EBI_22873 (B7XK16)
- Erwinia tasmaniensis (strain DSM 17950 / CFBP 7177 / CIP 109463 / NCPPB 4357 / Et1/99): ileS (B2VGR6)
- Escherichia coli (strain 55989 / EAEC): ileS (B7L4E8)
- Escherichia coli (strain ATCC 8739 / DSM 1576 / NBRC 3972 / NCIMB 8545 / WDCM 00012 / Crooks): ileS (B1IRE9)
- Escherichia coli (strain K12 / DH10B): ileS (B1XBF1)
- Escherichia coli (strain K12 / MC4100 / BW2952): ileS (C4ZPV2)
- Escherichia coli (strain K12): ileS (P00956)
- Escherichia coli (strain SE11): ileS (B6HZ21)
- Escherichia coli (strain SMS-3-5 / SECEC): ileS (B1LFV6)
- Escherichia coli (strain UTI89 / UPEC): ileS (Q1RGH6)
- Escherichia coli O127:H6 (strain E2348/69 / EPEC): ileS (B7UI71)
- Escherichia coli O139:H28 (strain E24377A / ETEC): ileS (A7ZHB5)
- Escherichia coli O157:H7: ileS (Q8XA49)
- Escherichia coli O157:H7 (strain EC4115 / EHEC): ileS (B5YYB8)
- Escherichia coli O17:K52:H18 (strain UMN026 / ExPEC): ileS (B7N7Q0)
- Escherichia coli O1:K1 / APEC: ileS (A1A774)
- Escherichia coli O45:K1 (strain S88 / ExPEC): ileS (B7MAE6)
- Escherichia coli O6:H1 (strain CFT073 / ATCC 700928 / UPEC): ileS (Q8FLB7)
- Escherichia coli O6:K15:H31 (strain 536 / UPEC): ileS (Q0TLW5)
- Escherichia coli O7:K1 (strain IAI39 / ExPEC): ileS (B7NHD0)
- Escherichia coli O8 (strain IAI1): ileS (B7M0C2)
- Escherichia coli O81 (strain ED1a): ileS (B7MNN1)
- Escherichia coli O9:H4 (strain HS): ileS (A7ZVX4)
- Escherichia fergusonii (strain ATCC 35469 / DSM 13698 / CCUG 18766 / IAM 14443 / JCM 21226 / LMG 7866 / NBRC 102419 / NCTC 12128 / CDC 0568-73): ileS (B7LVN2)
- Exiguobacterium artemiae (strain DSM 17290 / CCUG 55495 / CIP 109462 / JCM 13490 / 255-15) (Exiguobacterium sibiricum): ileS (B1YIS7)
- Fervidobacterium nodosum (strain ATCC 35602 / DSM 5306 / Rt17-B1): ileS (A7HMY6)
- Fervidobacterium pennivorans (strain DSM 9078 / Ven5): ileS (Q9XDB4)
- Francisella philomiragia subsp. philomiragia (strain ATCC 25017 / CCUG 19701 / FSC 153 / O#319-036): ileS (B0TZQ5)
- Francisella tularensis subsp. holarctica (strain FTNF002-00 / FTA): ileS (A7NAD2)
- Francisella tularensis subsp. holarctica (strain LVS): ileS (Q2A4Z4)
- Francisella tularensis subsp. holarctica (strain OSU18): ileS (Q0BNB5)
- Francisella tularensis subsp. mediasiatica (strain FSC147): ileS (B2SF88)
- Francisella tularensis subsp. novicida (strain ATCC 15482 / CCUG 33449 / U112): ileS (A0Q529)
- Francisella tularensis subsp. tularensis (strain FSC 198): ileS (Q14HT2)
- Francisella tularensis subsp. tularensis (strain SCHU S4 / Schu 4): ileS (Q5NGD0)
- Francisella tularensis subsp. tularensis (strain WY96-3418): ileS (A4IYP1)
- Fusobacterium nucleatum subsp. nucleatum (strain ATCC 25586 / DSM 15643 / BCRC 10681 / CIP 101130 / JCM 8532 / KCTC 2640 / LMG 13131 / VPI 4355): ileS (Q8RH47)
- Gallus gallus (Chicken): IARS2 (Q5ZKA2)
- Geobacillus kaustophilus (strain HTA426): ileS (Q5L0V9)
- Geobacillus sp. (strain WCH70): ileS (C5D8P2)
- Geobacillus thermodenitrificans (strain NG80-2): ileS (A4IM25)
- Geobacter sulfurreducens (strain ATCC 51573 / DSM 12127 / PCA): ileS (Q747X9)
- Glaesserella parasuis serovar 5 (strain SH0165) (Haemophilus parasuis): ileS (B8F5E2)
- Gloeobacter violaceus (strain ATCC 29082 / PCC 7421): ileS (Q7NF75)
- Gloeothece citriformis (strain PCC 7424) (Cyanothece sp. (strain PCC 7424)): ileS (B7KFT1)
- Gluconobacter oxydans (strain 621H) (Gluconobacter suboxydans): ileS (Q5FRI6)
- Haemophilus ducreyi (strain 35000HP / ATCC 700724): ileS (Q7VP34)
- Haemophilus influenzae (strain 86-028NP): ileS (Q4QLU5)
- Haemophilus influenzae (strain ATCC 51907 / DSM 11121 / KW20 / Rd): ileS (P43824)
- Haemophilus influenzae (strain PittEE): ileS (A5UDA6)
- Haemophilus influenzae (strain PittGG): ileS (A5UIA3)
- Hahella chejuensis (strain KCTC 2396): ileS (Q2S9T9)
- Halalkalibacterium halodurans (strain ATCC BAA-125 / DSM 18197 / FERM 7344 / JCM 9153 / C-125) (Bacillus halodurans): ileS (Q9K9V0)
- Haloarcula marismortui (strain ATCC 43049 / DSM 3752 / JCM 8966 / VKM B-1809) (Halobacterium marismortui): ileS (Q5UZ84)
- Halobacterium salinarum (strain ATCC 700922 / JCM 11081 / NRC-1) (Halobacterium halobium): ileS (Q9HN97)
- Haloquadratum walsbyi (strain DSM 16790 / HBSQ001): ileS (Q18GW3)
- Halorhodospira halophila (strain DSM 244 / SL1) (Ectothiorhodospira halophila (strain DSM 244 / SL1)): ileS (A1WY38)
- Halothermothrix orenii (strain H 168 / OCM 544 / DSM 9562): ileS (B8CWL4)
- Helicobacter acinonychis (strain Sheeba): ileS (Q17ZG3)
- Helicobacter hepaticus (strain ATCC 51449 / 3B1): ileS (Q7VGX8)
- Helicobacter pylori (strain ATCC 700392 / 26695) (Campylobacter pylori): ileS (P56456)
- Helicobacter pylori (strain DSM 105292 / G27): ileS (B5Z943)
- Helicobacter pylori (strain HPAG1): ileS (Q1CRK7)
- Helicobacter pylori (strain J99 / ATCC 700824) (Campylobacter pylori J99): ileS (Q9ZJJ1)
- Helicobacter pylori (strain P12): ileS (B6JNR5)
- Helicobacter pylori (strain Shi470): ileS (B2UVG2)
- Herminiimonas arsenicoxydans: ileS (A4G3E6)
- Histophilus somni (strain 129Pt) (Haemophilus somnus): ileS (Q0I1V8)
- Histophilus somni (strain 2336) (Haemophilus somnus): ileS (B0UV12)
- Homo sapiens (Human): IARS1 (P41252), IARS2 (Q9NSE4)
- Hydrogenobaculum sp. (strain Y04AAS1): ileS (B4U8K1)
- Idiomarina loihiensis (strain ATCC BAA-735 / DSM 15497 / L2-TR): ileS (Q5QZS6)
- Janthinobacterium sp. (strain Marseille) (Minibacterium massiliensis): ileS (A6SW71)
- Klebsiella aerogenes (Enterobacter aerogenes): ileS (P13502)
- Klebsiella variicola (strain 342) (Klebsiella pneumoniae): ileS (B5Y235)
- Kosmotoga olearia (strain ATCC BAA-1733 / DSM 21960 / TBF 19.5.1): ileS (C5CHA1)
- Lacticaseibacillus casei (strain BL23) (Lactobacillus casei): ileS (B3WDZ1)
- Lacticaseibacillus paracasei (strain ATCC 334 / BCRC 17002 / CCUG 31169 / CIP 107868 / KCTC 3260 / NRRL B-441) (Lactobacillus paracasei): ileS (Q039Q9)
- Lactiplantibacillus plantarum (strain ATCC BAA-793 / NCIMB 8826 / WCFS1) (Lactobacillus plantarum): ileS (Q88V89)
- Lactobacillus acidophilus (strain ATCC 700396 / NCK56 / N2 / NCFM): ileS (Q5FKU5)
- Lactobacillus delbrueckii subsp. bulgaricus (strain ATCC 11842 / DSM 20081 / BCRC 10696 / JCM 1002 / NBRC 13953 / NCIMB 11778 / NCTC 12712 / WDCM 00102 / Lb 14): ileS (Q1GAS8)
- Lactobacillus delbrueckii subsp. bulgaricus (strain ATCC BAA-365 / Lb-18): ileS (Q04B65)
- Lactobacillus helveticus (strain DPC 4571): ileS (A8YUP7)
- Lactobacillus johnsonii (strain CNCM I-12250 / La1 / NCC 533): ileS (Q74JX6)
- Lactococcus lactis subsp. lactis (strain IL1403) (Streptococcus lactis): ileS (Q9CEH8)
- Laribacter hongkongensis (strain HLHK9): ileS (C1DCX2)
- Latilactobacillus sakei subsp. sakei (strain 23K) (Lactobacillus sakei subsp. sakei): ileS (Q38XM0)
- Lawsonia intracellularis (strain PHE/MN1-00): ileS (Q1MPH2)
- Legionella pneumophila (strain Corby): ileS (A5IFX5)
- Legionella pneumophila (strain Lens): ileS (Q5WXX1)
- Legionella pneumophila (strain Paris): ileS (Q5X6G6)
- Legionella pneumophila subsp. pneumophila (strain Philadelphia 1 / ATCC 33152 / DSM 7513): ileS (Q5ZWZ6)
- Leifsonia xyli subsp. xyli (strain CTCB07): ileS (Q6AFZ0)
- Leptospira biflexa serovar Patoc (strain Patoc 1 / ATCC 23582 / Paris): ileS (B0STE5)
- Leptospira biflexa serovar Patoc (strain Patoc 1 / Ames): ileS (B0SBW4)
- Leptospira borgpetersenii serovar Hardjo-bovis (strain JB197): ileS (Q04QS6)
- Leptospira borgpetersenii serovar Hardjo-bovis (strain L550): ileS (Q053V3)
- Leptospira interrogans serogroup Icterohaemorrhagiae serovar Lai (strain 56601): ileS (Q8F6I1)
- Leptospira interrogans serogroup Icterohaemorrhagiae serovar copenhageni (strain Fiocruz L1-130): ileS (Q72PR7)
- Levilactobacillus brevis (strain ATCC 367 / BCRC 12310 / CIP 105137 / JCM 1170 / LMG 11437 / NCIMB 947 / NCTC 947) (Lactobacillus brevis): ileS (Q03QI3)
- Ligilactobacillus salivarius (strain UCC118) (Lactobacillus salivarius): ileS (Q1WTA9)
- Limosilactobacillus fermentum (strain NBRC 3956 / LMG 18251) (Lactobacillus fermentum): ileS (B2GB86)
- Limosilactobacillus reuteri subsp. reuteri (strain JCM 1112) (Lactobacillus reuteri): ileS (B2G6L2)
- Listeria innocua serovar 6a (strain ATCC BAA-680 / CLIP 11262): ileS (Q929Z6)
- Listeria monocytogenes serotype 4a (strain HCC23): ileS (B8DBR2)
- Listeria monocytogenes serotype 4b (strain CLIP80459): ileS (C1KWW3)
- Listeria monocytogenes serotype 4b (strain F2365): ileS (Q71Y01)
- Listeria monocytogenes serovar 1/2a (strain ATCC BAA-679 / EGD-e): ileS (Q8Y5N8)
- Listeria welshimeri serovar 6b (strain ATCC 35897 / DSM 20650 / CCUG 15529 / CIP 8149 / NCTC 11857 / SLCC 5334 / V8): ileS (A0AKC5)
- Macaca fascicularis (Crab-eating macaque) (Cynomolgus monkey): IARS2 (Q4R646)
- Macrococcoides caseolyticum (strain JCSC5402) (Macrococcus caseolyticus): ileS (B9EB60)
- Malacoplasma penetrans (strain HF-2) (Mycoplasma penetrans): ileS (Q8EUN9)
- Mannheimia succiniciproducens (strain KCTC 0769BP / MBEL55E): ileS (Q65RQ2)
- Maridesulfovibrio salexigens (strain ATCC 14822 / DSM 2638 / NCIMB 8403 / VKM B-1763) (Desulfovibrio salexigens): ileS (C6BV89)
- Marinobacter nauticus (strain ATCC 700491 / DSM 11845 / VT8) (Marinobacter aquaeolei): ileS (A1TYY9)
- Marinomonas sp. (strain MWYL1): ileS (A6W346)
- Mesomycoplasma hyopneumoniae (strain 232) (Mycoplasma hyopneumoniae): ileS (Q602B7)

This is EC 6.1.1.5, isoleucine--tRNA ligase.
Other names: isoleucine translase; isoleucyl-tRNA synthetase
Class: Ligases (EC 6.-.-.-) > Forming carbon-oxygen bonds (EC 6.1.-.-) > Ligases forming aminoacyl-tRNA and related compounds (EC 6.1.1.-) (part 1 of 2)
